Kinetic measurements of one enzymatic reaction
Leishmania donovani: hydroxyacylglutathione hydrolase (EC 3.1.2.6), Q5I5K8. Source: Characterization of the gene encoding glyoxalase II from Leishmania donovani: a potential target for anti-parasite drugs (PMID 16159313).
  - forward direction; recombinant; pH 7.2, 25 °C; Km((R)-S-Lactoyltrypanothione) 3.9e-05 M, Vmax 2.333e-06 mol s^-1 g^-1
Leishmania infantum: hydroxyacylglutathione hydrolase (EC 3.1.2.6).
  - forward direction; rate law Michaelis-Menten; pH 6.8, 30 °C; Vmax 3.667e-06 ± 8.333e-09 mol s^-1 g^-1, concentration((R)-S-Lactoyltrypanothione) 5e-05 to 0.0001 M, concentration(unknown compound) 0.0075 mg/ml, Km((R)-S-Lactoyltrypanothione) 7.3e-05 ± 2e-05 M

Reaction: H2O + (R)-S-Lactoyltrypanothione <-> D-Lactate + Reduced trypanothione (SABIO-RK)